Kinetic measurements of one enzymatic reaction
Mus musculus: Phosphoric monoester hydrolases (EC 3.1.3).
  forward direction; rate law Michaelis-Menten; recombinant; pH 5.5, 37 °C; concentration(Mg2+) 0.008 M, Vmax 23.5 s^-1, Km(2-Deoxy-D-ribose 5-phosphate) 0.0056 M

Reaction: H2O + 2-Deoxy-D-ribose 5-phosphate <-> Phosphate + 2-Deoxy-D-ribose (SABIO-RK)